Susceptibility genes present in the double-strand DNA break repair pathway for ovarian and breast cancer and its different correspondent risks levels in each disease
Rare Germline Genetic Variants and the Risks of Epithelial Ovarian Cancer. Marina Pavanello, et al. Cancers (Basel). 2020 Oct;12(10):3046. PMC7589980, F1

Automatic matches of the figure's words to Homo sapiens gene names (unchecked): ATM, ATR, CHEK2, BARD1, CHEK1, BRCA1, BRIP1, PALB2, RAD51C, RAD51D, XRCC2, BRCA2, NBN, RAD50, MRE11
